Reaction: (2S)-2-acetolactate + NADPH = 3-hydroxy-3-methyl-2-oxobutanoate + NADP(+)
Not balanced or not checked.
Compounds:
- (2S)-2-acetolactate (MNXM1103847; chebi:58476), C5H7O4, charge -1, SMILES CC(=O)[C@](C)(O)C(=O)[O-]
- NADPH (MNXM738702; chebi:57783), C21H26N7O17P3, charge -4, SMILES NC(=O)C1=CN([C@@H]2O[C@H](COP(=O)([O-])OP(=O)([O-])OC[C@H]3O[C@@H](N4C=NC5=C4N=CN=C5N)[C@H](OP(=O)([O-])[O-])[C@@H]3O)[C@@H](O)[C@H]2O)C=CC1
- 3-hydroxy-3-methyl-2-oxobutanoate (MNXM1638; chebi:11812), C5H7O4, charge -1, SMILES CC(C)(O)C(=O)C(=O)[O-]
- NADP(+) (MNXM5; chebi:58349), C21H25N7O17P3, charge -3, SMILES NC(=O)C1=CC=C[N+]([C@@H]2O[C@H](COP(=O)([O-])OP(=O)([O-])OC[C@H]3O[C@@H](N4C=NC5=C4N=CN=C5N)[C@H](OP(=O)([O-])[O-])[C@@H]3O)[C@@H](O)[C@H]2O)=C1

The same reaction in each source database:
- ModelSEED: NADPH + ALCTT = NADP + H+ + 2-Oxo-3-hydroxyisovalerate

Names: Ketol-acid reductoisomerase, mitochondrial; ILV5_1; Ketol-acid reductoisomerase

Source identifiers: ModelSEED rxn13008
MetaNetX MNXR137279
